# WZ4002
Type: synthetic organic

Targets:
- BLK proto-oncogene, Src family tyrosine kinase [BLK] (inhibitor, inhibition; pKd 6.7; human; PMID 20033049)
- Bruton tyrosine kinase [BTK] (inhibitor, inhibition; pKd 7.4; human; PMID 20033049)
- epidermal growth factor receptor [EGFR] (inhibitor, inhibition; pKd 7.3; human; PMID 20033049)
- erb-b2 receptor tyrosine kinase 4 [ERBB4] (inhibitor, inhibition; pKd 7.6; human; PMID 20033049)
- IL2 inducible T cell kinase [ITK] (inhibitor, inhibition; pKd 7.4; human; PMID 20033049)
- NUAK family kinase 1 [NUAK1] (inhibitor, inhibition; pKd 7.0; human; PMID 20033049)